Urea cycle pathway
Management of Ornithine Carbamoyltransferase Deficiency with Underlying Hyperammonia Hyperinsulinemia Syndrome. Neer Dhillon, et al. Am J Case Rep. 2019;20:1085-1088. PMC6668582, Figure 1

Candidate Homo sapiens genes, from OCR of the figure and alias matching: NAGS, OTC, ASL
